Glucose and collagen regulate human platelet activity through aldose reductase induction of thromboxane
Glucose and collagen regulate human platelet activity through aldose reductase induction of thromboxane. Wai Ho Tang, et al. J Clin Invest. 2011 Nov 1;121(11):4462-4476. PMC3204848, Figure 13

Hyperglycemia synergizes with collagen stimulation in platelets to activate the AR-dependent polyol pathway, leading to increased ROS production (via GSH depletion and NADH oxidase [Nox]). Excessive ROS can increase TXA2 production by potentiating PLCγ2/PKC/p38α MAPK signaling, thus providing more arachidonic acid substrate for COX-1 and TXA2 synthase (TS) to produce TXA2, leading to platelet hyperactivity. The oxidative stress can also lead to enhanced surface expression of TP, which increases the potency of circulating TXA2.

Candidate Homo sapiens genes, from OCR of the figure and alias matching: PLCG2, AR, MT-CO1
